lipid IVA biosynthesis (Vibrio cholerae serogroup O1 El Tor)

Organisms with evidence: not recorded in this copy
Source: MetaCyc
The source copy stores no step order; order and directions below are inferred from shared metabolites.

Reactions in order:
1. UDP-N-acetyl-α-D-glucosamine + a (3R)-3-hydroxydodecanoyl-[acp] => UDP-3-O-[(3R)-3-hydroxydodecanoyl]-N-acetyl-α-D-glucosamine + a soluble [acyl-carrier protein] (EC 2.3.1.129; RXN-23223)
   enzyme: acyl-ACP--UDP-N-acetylglucosamine O-acyltransferase, gene not recorded
2. UDP-3-O-[(3R)-3-hydroxydodecanoyl]-N-acetyl-α-D-glucosamine + H2O => UDP-3-O-[(3R)-3-hydroxydodecanoyl]-α-D-glucosamine + acetate (EC 3.5.1.108; RXN-23222)
   enzyme: UDP-3-O-acyl-N-acetylglucosamine deacetylase, gene not recorded
3. a (3R)-3-hydroxytetradecanoyl-[acp] + UDP-3-O-[(3R)-3-hydroxydodecanoyl]-α-D-glucosamine => UDP-2-N-[(3R)-3-hydroxytetradecanoyl]-3-O-[(3R)-3-hydroxydodecanoyl]-α-D-glucosamine + a soluble [acyl-carrier protein] + H+ (EC 2.3.1.191; RXN-23221)
   enzyme: UDP-3-O-(3-hydroxymyristoyl)glucosamine N-acyltransferase, gene not recorded
4. UDP-2-N-[(3R)-3-hydroxytetradecanoyl]-3-O-[(3R)-3-hydroxydodecanoyl]-α-D-glucosamine + H2O => lipid X (Vibrio cholerae serogroup O1 El Tor) + UMP + 2 H+ (EC 3.6.1.54; RXN-23220)
   enzyme: UDP-2,3-diacylglucosamine diphosphatase, gene not recorded
5. UDP-2-N-[(3R)-3-hydroxytetradecanoyl]-3-O-[(3R)-3-hydroxydodecanoyl]-α-D-glucosamine + lipid X (Vibrio cholerae serogroup O1 El Tor) => lipid A disaccharide (Vibrio cholerae serogroup O1 El Tor) + UDP + H+ (EC 2.4.1.182; RXN-23219)
   enzyme: lipid-A-disaccharide synthase, gene not recorded
   follows step 3
6. lipid A disaccharide (Vibrio cholerae serogroup O1 El Tor) + ATP => lipid IVA (Vibrio cholerae serogroup O1 El Tor) + ADP + H+ (EC 2.7.1.130; RXN2G6Z-1)
   enzyme: tetraacyldisaccharide 4'-kinase, gene not recorded

Identifier: PWY2G6Z-2
Pathway class: Lipid IVA Biosynthesis
Expected taxonomic range: Vibrio cholerae
